Organism: Homo sapiens
Cofactors: Magnesium
EC: 2.7.1.91

## Reactions catalysed
Adenosine triphosphate + Sphinganine => Adenosine diphosphate + Sphinganine 1-phosphate
Sphingosine + Adenosine triphosphate => Sphingosine 1-phosphate + Adenosine diphosphate

## Function
Catalyzes the phosphorylation of sphingosine to form sphingosine 1-phosphate (SPP), a lipid mediator with both intra- and extracellular functions. Also acts on D-erythro-dihydrosphingosine, D-erythro-sphingosine and L-threo-dihydrosphingosine. Binds phosphoinositides.

Enzyme or complex: Sphingosine kinase 2 (SPHK2, UniProt Q9NRA0)